MNXR203072: 2-(S-pantetheinyl)-carbapenam-3-carboxylate methyltransferase

Reaction: S-adenosyl-L-homocysteine (MNXM1102167) + 5'-deoxyadenosine (MNXM1103313) + (2R,3R,5S,6R)-6-(methyl)-2-(S-pantetheinyl)-carbapenam-3-carboxylate (MNXM1411115) + A (MNXM35) + L-methionine (MNXM738804) = AH2 (MNXM1105763) + 2 S-adenosyl-L-methionine (MNXM1363767) + (2R,3R,5S)-2-(S-pantetheinyl)-carbapenam-3-carboxylate (MNXM1411114)
Not balanced or not checked.
Compounds:
- S-adenosyl-L-homocysteine (MNXM1102167; chebi:57856), C14H20N6O5S, charge 0, SMILES NC1=NC=NC2=C1N=CN2[C@@H]1O[C@H](CSCC[C@H]([NH3+])C(=O)[O-])[C@@H](O)[C@H]1O
- 5'-deoxyadenosine (MNXM1103313; chebi:17319), C10H13N5O3, charge 0, SMILES C[C@H]1O[C@@H](N2C=NC3=C2N=CN=C3N)[C@H](O)[C@@H]1O
- (2R,3R,5S,6R)-6-(methyl)-2-(S-pantetheinyl)-carbapenam-3-carboxylate (MNXM1411115; chebi:230521), C19H30N3O7S, charge -1, SMILES C[C@H]1C(=O)N2[C@H](C(=O)[O-])[C@H](SCCNC(=O)CCNC(=O)[C@H](O)C(C)(C)CO)C[C@@H]12
- A (MNXM35; chebi:13193), H4*, charge 0, SMILES [H][*]([H])([H])[H]
- L-methionine (MNXM738804; chebi:57844), C5H11NO2S, charge 0, SMILES CSCC[C@H]([NH3+])C(=O)[O-]
- AH2 (MNXM1105763; chebi:17499), H4*, charge 0, SMILES [H][*]([H])([H])[H]
- S-adenosyl-L-methionine (MNXM1363767; chebi:59789), C15H23N6O5S, charge 1, SMILES C[S+](CC[C@H]([NH3+])C(=O)[O-])C[C@H]1O[C@@H](N2C=NC3=C2N=CN=C3N)[C@H](O)[C@@H]1O
- (2R,3R,5S)-2-(S-pantetheinyl)-carbapenam-3-carboxylate (MNXM1411114; chebi:230520), C18H28N3O7S, charge -1, SMILES CC(C)(CO)[C@@H](O)C(=O)NCCC(=O)NCCS[C@@H]1C[C@H]2CC(=O)N2[C@@H]1C(=O)[O-]
EC numbers: 2.1.1.394 (2-(S-pantetheinyl)-carbapenam-3-carboxylate methyltransferase)

The same reaction in each source database:
- Rhea 79659: (2R,3R,5R)-2-(S-pantetheinyl)-carbapenam-3-carboxylate + AH2 + 2 S-adenosyl-L-methionine = (2R,3R,5S,6R)-6-(methyl)-2-(S-pantetheinyl)-carbapenam-3-carboxylate + 5'-deoxyadenosine + L-methionine + A + S-adenosyl-L-homocysteine + 2 H(+)
